Kinetic measurements of one enzymatic reaction
Arabidopsis thaliana: glutathione dehydrogenase (ascorbate) (EC 1.8.5.1).
  forward direction; rate law Michaelis-Menten; recombinant; pH 6.5, 30 °C; Km(Dehydroascorbate) 0.00026 M, concentration(Dehydroascorbate) 0 to 0.0005 M, concentration(Reduced glutathione) 0.005 M
  forward direction; rate law Michaelis-Menten; recombinant; pH 6.5, 30 °C; Km(Dehydroascorbate) 0.0005 M, concentration(Reduced glutathione) 0.005 M, concentration(Dehydroascorbate) 0 to 0.0005 M
  forward direction; rate law Michaelis-Menten; recombinant; pH 6.5, 30 °C; Km(Reduced glutathione) 0.01 M, concentration(Reduced glutathione) 0 to 0.005 M, concentration(Dehydroascorbate) 0.0005 M
  forward direction; rate law Michaelis-Menten; recombinant; pH 6.5, 30 °C; concentration(Reduced glutathione) 0 to 0.005 M, concentration(Dehydroascorbate) 0.0005 M, Km(Reduced glutathione) 0.01 M
Caenorhabditis elegans: glutathione dehydrogenase (ascorbate) (EC 1.8.5.1), gsto-1 (P34345). Source: Oxidative stress in Caenorhabditis elegans: protective effects of the Omega class glutathione transferase (GSTO-1) (PMID 17901115).
  forward direction; tissue intestine; recombinant; Vmax 3.1e-06 ± 6.167e-07 mol s^-1 g^-1, Km(Dehydroascorbate) 0.0001841 ± 2.545e-05 M
Spinacia oleracea: glutathione dehydrogenase (ascorbate) (EC 1.8.5.1).
  forward direction; pH 7; concentration(Dehydroascorbate) 0 to 0.0001 M, kcat 310 s^-1, concentration(Reduced glutathione) 0.005 M, Km(Dehydroascorbate) 7e-05 M
  forward direction; pH 7; Km(Reduced glutathione) 0.0011 M, concentration(Dehydroascorbate) 0.001 M, concentration(Reduced glutathione) 0 to 0.001 M, kcat 310 s^-1
  forward direction; pH 7; concentration(Reduced glutathione) 0.005 M, Km(Dehydroascorbate) 8e-05 M, kcat 330 s^-1, concentration(Dehydroascorbate) 0 to 0.0001 M
  forward direction; recombinant; pH 7; concentration(Reduced glutathione) 0 to 0.001 M, concentration(Dehydroascorbate) 0 to 0.0001 M, Km(Reduced glutathione) 0.0011 M, Km(Dehydroascorbate) 6e-05 M
Spinacia oleracea: glutathione dehydrogenase (ascorbate) (EC 1.8.5.1). Source: Purification and characterization of chloroplast dehydroascorbate reductase from spinach leaves (PMID 11148269).
  forward direction; tissue leaf; pH 7; concentration(Reduced glutathione) 0 to 0.001 M, kcat 330 s^-1, Km(Reduced glutathione) 0.0025 M, concentration(Dehydroascorbate) 0.001 M
Spinacia oleracea: glutathione dehydrogenase (ascorbate) (EC 1.8.5.1), Q9T2H6. Source: Mechanism of the reaction catalyzed by dehydroascorbate reductase from spinach chloroplasts (PMID 12603325).
  forward direction; rate law Ping Pong Bi-Uni Uni-Uni; recombinant; pH 7; Km(Reduced glutathione) 0.0011 ± 0.0005 M, Km(Dehydroascorbate) 5.3e-05 ± 1.2e-05 M, kcat 490 ± 40 s^-1, kcat/Km(Dehydroascorbate) 9.2e+06 ± 2.1e+06 M^-1 s^-1, concentration(Reduced glutathione) 0.0002 to 0.004 M, kcat/Km(Reduced glutathione) 5.2e+05 ± 1.9e+05 M^-1 s^-1, concentration(Dehydroascorbate) 2e-05 to 0.0005 M
  forward direction
Sus scrofa: glutathione dehydrogenase (ascorbate) (EC 1.8.5.1). Source: The Catalytic Mechanism of the Glutathione-Dependent Dehydroascorbate Reductase Activity of Thioltransferase (Glutaredoxin) (PMID 9890907).
  forward direction; recombinant; pH 6.9, 30 °C; concentration(Reduced glutathione) 0.006 M, kcat/Km(Dehydroascorbate) 2.34e+04 ± 1500 M^-1 s^-1, Km(Dehydroascorbate) 0.00032 ± 2e-05 M, kcat 7.567 ± 0.2833 s^-1
  forward direction; Km(Reduced glutathione) 0.0052 ± 0.0003 M, concentration(Dehydroascorbate) 0.0045 M, kcat/Km(Reduced glutathione) 2190 ± 170 M^-1 s^-1, kcat 11.43 ± 0.4 s^-1
  forward direction; Km(Dehydroascorbate) 0.00051 ± 2e-05 M, kcat/Km(Dehydroascorbate) 2.24e+04 ± 1300 M^-1 s^-1, concentration(Reduced glutathione) 0.006 M, kcat 11.43 ± 0.4 s^-1
  forward direction; recombinant; pH 6.9, 30 °C; kcat 7.567 ± 0.2833 s^-1, kcat/Km(Reduced glutathione) 2040 ± 180 M^-1 s^-1, concentration(Dehydroascorbate) 0.0045 M, Km(Reduced glutathione) 0.0037 ± 0.0003 M

Reaction: 2 Reduced glutathione + Dehydroascorbate <-> L-Ascorbate + Oxidized glutathione (SABIO-RK)